prostaglandin E2 + reduced [NADPH--hemoprotein reductase] + O2 = 20-hydroxy prostaglandin E2 + oxidized [NADPH--hemoprotein reductase] + H2O + H(+)
Rhea reaction RHEA:52488

Left side:
- prostaglandin E2 [prostaglandin E2(1−)]: CHEBI:606564; formula C20H31O5, charge -1; SMILES CCCCC[C@H](O)/C=C/[C@H]1[C@H](O)CC(=O)[C@@H]1C/C=C\CCCC(=O)[O-]
- reduced [NADPH--hemoprotein reductase]: GENERIC:11964; reactive part FMNH2 (CHEBI:57618)
- O2 [dioxygen]: CHEBI:15379; formula O2, charge 0; SMILES O=O
Right side:
- 20-hydroxy prostaglandin E2 [20-hydroxyprostaglandin E2(1−)]: CHEBI:136653; formula C20H31O6, charge -1; SMILES O=C([O-])CCC/C=C\C[C@H]1C(=O)C[C@@H](O)[C@@H]1/C=C/[C@@H](O)CCCCCO
- oxidized [NADPH--hemoprotein reductase]: GENERIC:11965; reactive part FMN (CHEBI:58210)
- H2O [water]: CHEBI:15377; formula H2O, charge 0; SMILES O
- H(+) [hydron]: CHEBI:15378; formula H, charge 1; SMILES [H+]
Reaction SMILES (left to right): CCCCC[C@H](O)/C=C/[C@H]1[C@H](O)CC(=O)[C@@H]1C/C=C\CCCC(=O)[O-].CC1=C(C)C=C2C(=C1)NC1=C(NC(=O)NC1=O)N2C[C@H](O)[C@H](O)[C@H](O)COP(=O)([O-])[O-].O=O>>O=C([O-])CCC/C=C\C[C@H]1C(=O)C[C@@H](O)[C@@H]1/C=C/[C@@H](O)CCCCCO.CC1=C(C)C=C2C(=C1)/N=C1/C(=O)[N-]C(=O)N=C1N2C[C@H](O)[C@H](O)[C@H](O)COP(=O)([O-])[O-].[H]O[H].[H+]
Status: approved, chemically balanced.

Enzymes curated in Swiss-Prot (1 proteins, 1 organisms):
- Ovis aries (Sheep): CYP4F21, Prostaglandin E2 omega-hydroxylase CYP4F21 (Q9GLL1; physiological direction left-to-right; experimental; PMID:11370662)

Literature: PMID:11370662
